MNXR117495: DNA oxidative demethylase

Reaction: formaldehyde + CO2 + a nucleobase within DNA + succinate = 2-oxoglutarate + an alkane + O2
Not balanced or not checked.
Compounds:
- formaldehyde (MNXM1364673; chebi:16842), CH2O, charge 0, SMILES [H]C([H])=O
- CO2 (MNXM13; chebi:16526), CO2, charge 0, SMILES O=C=O
- a nucleobase within DNA (MNXM19994; metacycM:Nucleobases-in-DNA), H4*, charge 0, SMILES [H][*]([H])([H])[H]
- succinate (MNXM25; chebi:30031), C4H4O4, charge -2, SMILES O=C([O-])CCC(=O)[O-]
- 2-oxoglutarate (MNXM1368744; chebi:16810), C5H4O5, charge -2, SMILES O=C([O-])CCC(=O)C(=O)[O-]
- an alkane (MNXM730253; chebi:18310), CH3*, charge 0, SMILES [*]C
- O2 (MNXM735438; chebi:15379), O2, charge 0, SMILES O=O
EC numbers: 1.14.11.33 (DNA oxidative demethylase)

The same reaction in each source database:
- MetaCyc RXN-12353: a methylated nucleobase within DNA + dioxygen + 2-oxoglutarate => a nucleobase within DNA + CO2 + formaldehyde + succinate
